MNXR157818: Transport of GluGlu, Extracellular

Reaction: PMF [side 1] + Glutamyl-Glutamate [side 1] = PMF [side 2] + Glutamyl-Glutamate [side 2]
Mass and charge balanced. Transport between compartments.
Compounds:
- PMF (MNXM01; mnx:PMF), H, charge 1, SMILES [H+]
- Glutamyl-Glutamate (MNXM744715; biggM:gluglu), C10H14N2O7, charge -2, SMILES N[C@H](CCC(=O)[O-])C(=O)N[C@@H](CCC(=O)[O-])C(=O)O

The same reaction in each source database:
- BiGG GLUGLUt (Transport of GluGlu, Extracellular): H+ [cytosol] + Glutamyl-Glutamate [cytosol] = H+ [extracellular] + Glutamyl-Glutamate [extracellular]
- VMH GLUGLUt: h [extracellular] + Glutamyl-Glutamate [extracellular] => h [cytosol] + Glutamyl-Glutamate [cytosol]
